MNXR196661: cellulose 1,4-beta-cellobiosidase (reducing end)

Reaction: cellotetraose (MNXM1371943) + H2O (WATER) = 2 beta-cellobiose (MNXM726890)
Mass and charge balanced.
Compounds:
- cellotetraose (MNXM1371943; metacycM:CPD-13205), C24H42O21, charge 0, SMILES O=C[C@H](O)[C@@H](O)[C@H](O[C@@H]1O[C@H](CO)[C@@H](O[C@@H]2O[C@H](CO)[C@@H](O[C@@H]3O[C@H](CO)[C@@H](O)[C@H](O)[C@H]3O)[C@H](O)[C@H]2O)[C@H](O)[C@H]1O)[C@H](O)CO
- H2O (WATER; mnx:WATER), H2O, charge 0, SMILES [H]O[H]
- beta-cellobiose (MNXM726890; chebi:36217), C12H22O11, charge 0, SMILES OC[C@H]1O[C@@H](O[C@H]2[C@H](O)[C@@H](O)[C@H](O)O[C@@H]2CO)[C@H](O)[C@@H](O)[C@@H]1O
EC numbers: 3.2.1; 3.2.1.91 (cellulose 1,4-beta-cellobiosidase (non-reducing end))

The same reaction in each source database:
- MetaCyc RXN-12289 (cellulose 1,4-beta-cellobiosidase (reducing end); 4-beta-D-glucan cellobiohydrolase): cellotetraose + H2O => 2 beta-D-cellobiose
- MetaCyc RXN-12305: cellotetraose + H2O => 2 beta-D-cellobiose
